# Lirentelimab (USAN)
KEGG drug D11906

## Properties
- Formula: C6408H9884N1700O2006S46
- Exact mass: 144219.0824
- Mol weight: 144308.30
- Type: Peptide Monoclonal antibody
- Sequence: (Heavy chain) EVQLVESGGG LVQPGGSLRL SCAASGFSLT IYGAHWVRQA PGKGLEWVGV IWAGGSTNYN SALMSRFTIS KDNSKNTVYL QMNSLRAEDT AVYYCARDGS SPYYYSMEYW GQGTTVTVSS ASTKGPSVFP LAPSSKSTSG GTAALGCLVK DYFPEPVTVS WNSGALTSGV HTFPAVLQSS GLYSLSSVVT VPSSSLGTQT YICNVNHKPS NTKVDKRVEP KSCDKTHTCP PCPAPELLGG PSVFLFPPKP KDTLMISRTP EVTCVVVDVS HEDPEVKFNW YVDGVEVHNA KTKPREEQYN STYRVVSVLT VLHQDWLNGK EYKCKVSNKA LPAPIEKTIS KAKGQPREPQ VYTLPPSREE MTKNQVSLTC LVKGFYPSDI AVEWESNGQP ENNYKTTPPV LDSDGSFFLY SKLTVDKSRW QQGNVFSCSV MHEALHNHYT QKSLSLSPGK (Light chain) EIVLTQSPAT LSLSPGERAT LSCSATSSVS YMHWFQQKPG QAPRLLIYST SNLASGIPAR FSGSGSGTDF TLTISSLEPE DFAVYYCQQR SSYPFTFGPG TKLDIKRTVA APSVFIFPPS DEQLKSGTAS VVCLLNNFYP REAKVQWKVD NALQSGNSQE SVTEQDSKDS TYSLSSTLTL SKADYEKHKV YACEVTHQGL SSPVTKSFNR GEC (Disulfide bride: H22-H95, H147-H203, H223-L213, H229-H'229, H232-H'232, H264-H324, H370-H428, H'22-H'95, H'147-H'203, H'223-L'213, H'264-H'324, H'370-H'428, L23-L87, L133-L193, L'23-L'87, L'133-L'193)

## Efficacy
- Anti-inflammatory, Anti-Siglec-8 antibody

## Targets
- SIGLEC8

## Classification
- Target-based classification of drugs > Cell surface molecules and ligands > Cell adhesion molecules: Ig superfamiy > SIGLEC family > SIGLEC8

## Comment
- Treatment of eosinophilic gastrointestinal diseases, systemic mastocytosis, chronic urticaria, and/or severe allergic conjunctivitis

## Cross-references
- CAS: 2283348-97-8
- PubChem: 497620319
